UDP-N-acetyl-D-mannosamine dehydrogenase (wecC, b3787, UniProt P27829); also called UDP-ManNAc 6-dehydrogenase

Organism: Escherichia coli K-12 MG1655
EC: 1.1.1.336
General function: Involved in oxidation-reduction process
Specific function: Catalyzes the four-electron oxidation of UDP-N-acetyl-D- mannosamine (UDP-ManNAc), reducing NAD(+) and releasing UDP-N- acetylmannosaminuronic acid (UDP-ManNAcA)

Pathways:
Amino sugar and nucleotide sugar metabolism I (PW000886); Amino sugar and nucleotide sugar metabolism (ec00520)

Reactions:
UDP-N-acetyl-D-mannosamine + 2 NAD + Water + UDP-N-Acetyl-D-mannosamine => UDP-N-acetyl-α-D-mannosaminuronate + 2 NADH + 3 Hydrogen ion

Metabolites:
Hydrogen ion; NAD; NADH; UDP-N-Acetyl-D-mannosamine; UDP-N-Acetyl-D-mannosaminouronate; UDP-N-acetyl-α-D-mannosaminuronate; Water

Gene Ontology:
Function: binding; catalytic activity; NAD or NADH binding; nucleotide binding; oxidoreductase activity; oxidoreductase activity, acting on CH-OH group of donors; oxidoreductase activity, acting on the CH-OH group of donors, NAD or NADP as acceptor
Process: metabolic process; oxidation reduction

References:
PMID 9278503, PMID 1379743, PMID 16738553, PMID 8226648, PMID 16397293